A drug

[Properties]
  Formula: C29H38F3N3O2S
  Exact mass: 549.2637
  Mol weight: 549.69

[Efficacy]
  Antipsychotic, Dopamine D2 receptor antagonist

[Targets]
  DRD2

[Pathways of the targets]
  Neuroactive ligand-receptor interaction (hsa04080)
  Dopaminergic synapse (hsa04728)

[Metabolism]
  Enzyme: CYP2D6

[Class]
  Neuropsychiatric agent
  DG01478  Dopamine antagonist
  DG01474  Dopamine D2-receptor antagonist
  DG03200  Antipsychotic agent
  DG01905  Phenothiazine antipsychotics
  Metabolizing enzyme substrate
  DG01644  CYP2D6 substrate

Name of this drug: Fluphenazine enanthate (JP19/USP)
KEGG drug D00792
Also called: Prolixin enanthate (TN)

[Classification]
  Anatomical Therapeutic Chemical (ATC) classification > N NERVOUS SYSTEM > N05 PSYCHOLEPTICS > N05A ANTIPSYCHOTICS > N05AB Phenothiazines with piperazine structure > N05AB02 Fluphenazine
  Drug groups > Neuropsychiatric agent > DG01478  Dopamine antagonist > DG01474  Dopamine D2-receptor antagonist > DG00874  Fluphenazine
  Drug groups > Neuropsychiatric agent > DG03200  Antipsychotic agent > DG01905  Phenothiazine antipsychotics > DG00874  Fluphenazine
  Drug groups > Metabolizing enzyme substrate > DG01644  CYP2D6 substrate > DG00874  Fluphenazine
  Target-based classification of drugs > G Protein-coupled receptors > Rhodopsin family > Dopamine > DRD2
  Drugs listed in the Japanese Pharmacopoeia > Chemicals
  Drug metabolizing enzymes and transporters [br08309.html] > Drug metabolizing enzymes
  Prodrugs [br08324.html]

[Comment]
  Phenothiazine derivative
  Active form of prodrug: Fluphenazine
  Same as: C07955
  ATC code: N05AB02
  Chemical structure group: DG00874
  Product (DG00874): D00791<US> D00793<JP/US> D02163<JP>

[Cross-references]
  CAS: 2746-81-8
  PubChem: 7847857
  ChEBI: 5125
  LigandBox: D00792
  NIKKAJI: J7.903K
